Transport systems of one family in the Transporter Classification Database (Recognized transporters of unknown biochemical mechanism).

The Pex3/Pex16/Pex19 peroxisomal protein importer (for insertion of integral membranes from the cytosol to the peroxisomal membrane) (Matsuzono and Fujiki, 2006). Pex3 promotes formation of peroxisome-peroxisome and peroxisome-lipid droplet contact sites (Amado et al. 2025). Pex3 is a conserved multifunctional peroxisomal transmembrane protein that is involved in the insertion of peroxisomal membrane proteins, in pexophagy, and in the formation of membrane contact sites. High Pex3 levels in Saccharomyces cerevisiae induce the formation of peroxisome clusters surrounded by lipid droplets, mediated by peroxisome-peroxisome and peroxisome-lipid droplet contact sites (Amado et al. 2025).
  Example: Pex3/Pex16/Pex19 of Saccharomyces cerevisiae Pex3 (P28795) Pex19 (Q07418) Pex16 [Not found in S. cerevisiae, but present in many yeast and fungi (e.g., Pex16 from Cryptococcus neoformans, XP_571104)] [Yeast/Fungi]
  Substrates: protein polypeptide chain
  Proteins: PEX3 (P28795) - Peroxisomal biogenesis factor 3 - Saccharomyces cerevisiae (strain ATCC 204508 / S288c) (Baker's yeast) - 1 TMS - Peroxisome membrane / Single-pass membrane protein; PEX19 (Q07418) - Peroxisomal membrane protein import receptor PEX19 - Saccharomyces cerevisiae (strain ATCC 204508 / S288c) (Baker's yeast) - Cytoplasm / Lipid-anchor / Cytoplasmic side; CNE04390 (Q5KG96) - Peroxisomal membrane protein pex16, putative - Cryptococcus neoformans (Filobasidiella neoformans) - 1 TMS
  PMIDs: 1894692, 9169867, 14562106, 18407956, 9418908, 10637226, 12876220, 12748633, 14562095, 12775844, 15133130, 16009135, 16087670, 16791427, 16520372, 16551610, 16679311, 17330950, 15653466

The Pex3/Pex16/Pex19 peroxisomal protein importer is for insertion of integral membranes into the peroxisomal and ER membranes. Monotopic hairpin proteins are inserted into ER membranes. These either remain in the ER as resident ER membrane proteins, or are pinched off from the ER as components of new lipid droplets (Zimmermann et al. 2021).
  Example: Pex3/Pex16/Pex19 of Homo sapiens Pex3 (P56589) Pex19 (P40855) Pex16 (isoform a; Q9BWB9) Pex16 (isoform b; Q9Y5Y5) Pex16 (isoform c; EAW68024) [Animals]
  Proteins: PEX19 (P40855) - Peroxisomal biogenesis factor 19 - Homo sapiens (Human) - Cytoplasm / Lipid-anchor / Cytoplasmic side; PEX3 (P56589) - Peroxisomal biogenesis factor 3 - Homo sapiens (Human) - 1 TMS - Peroxisome membrane / Multi-pass membrane protein; PEX16 (Q9Y5Y5) - Peroxisomal membrane protein PEX16 - Homo sapiens (Human) - 3 TMS - Peroxisome membrane / Multi-pass membrane protein
  Structures: 2W85, 2WL8, 3AJB, 3MK4, 5LNF
  OMIM: 214100, 601539, 603164, 600279, 603360
  PMIDs: 9657383, 10430017, 10679269, 10848631, 14574404, 15489334, 10704444, 11390669, 15007061, 10958759, 8076834, 9339377, 10051604, 16710414, 10777694, 11259404, 11883941, 14709540, 17287340, 18669648, 19413330, 19690332, 19197237, 9837814, 9922452, 16554811, 12223482, 16717127

Pex3/Pex16/Pex19 peroxisomal import complex (for insertion of integral membranes from the cytosol to the peroxisomal membrane) (Hadden et al., 2006; Karnik and Trelease, 2005) PlantsPex3/Pex16/Pex19 of Arabidopsis thaliana Pex16 (SSE1; shrunken seed 1) (NP_566053) Pex3 (NP_566590) Pex19 (CAD91898)
  Substrates: protein polypeptide chain
  Protein: PEX16 (Q9XEG0) - Peroxisome biogenesis protein 16 - Arabidopsis thaliana (Mouse-ear cress) - 2 TMS - Cell outer membrane
  PMIDs: 10195899

Together, these records describe The Integral Membrane Peroxisomal Protein Importer-2 (PPI2) Family (TC 9.A.17).